Relations of Homo sapiens SLTM in PhosphoSitePlus, through Pathway Commons

SLTM has its phosphorylation controlled by CHEK1 [PMID 18452278, 19369195, 19691289, 20068231, 20860994, 21406692 and 11 more].